Prostaglandin E2 receptor EP1 (gene ep1, UniProt Q95M52, BMDBP01612)

Organism: Bos taurus
Type: enzyme
General function: Involved in prostaglandin E receptor activity

Associated metabolites
Prostaglandin E2